Organism: Thermotoga sp. (strain RQ2)

Sub-pathway: D-glyceraldehyde 3-phosphate and beta-D-fructose 6-phosphate from D-ribose 5-phosphate and D-xylulose 5-phosphate (non-oxidative stage)
Step 2 of 3: Transaldolase, gene tal (TRQ2_0636), UniProt B1L9J1, EC 2.2.1.2
  D-sedoheptulose 7-phosphate + D-glyceraldehyde 3-phosphate = D-erythrose 4-phosphate + beta-D-fructose 6-phosphate [RHEA:17053]
  Location: Cytoplasm
  Function: Transaldolase involved in the non-oxidative phase in the pentose phosphate pathway. Catalyzes the reversible conversion of sedoheptulose-7-phosphate and D-glyceraldehyde 3-phosphate into erythrose-4-phosphate and beta-D-fructose 6-phosphate. Transaldolase is important for the balance of metabolites in the pentose-phosphate pathway.
  Evidence for the pathway: by sequence model

Pathway: pentose phosphate pathway (carbohydrate degradation) in Thermotoga sp. (strain RQ2).
